(4-formyl-9-methoxy-5-methyl-naphtho(2,3-b)furan-3-yl)methyl acetate
Mus musculus, Comparative Toxicogenomics Database, MeSH C583459

Interactions in context:
- (4-formyl-9-methoxy-5-methyl-naphtho(2,3-b)furan-3-yl)methyl acetate inhibits the reaction [Cyclophosphamide results in decreased secretion of IFNG protein] (PMID 23395935)
- (4-formyl-9-methoxy-5-methyl-naphtho(2,3-b)furan-3-yl)methyl acetate inhibits the reaction [Cyclophosphamide results in decreased secretion of IL15 protein] (PMID 23395935)
- (4-formyl-9-methoxy-5-methyl-naphtho(2,3-b)furan-3-yl)methyl acetate inhibits the reaction [Cyclophosphamide results in decreased secretion of IL2 protein] (PMID 23395935)
